A human gene variant entry

Variations
mutations; OmimVar: 146661

Networks
JAK-STAT signaling (nt06518)

Diseases
T-B+Severe combined immunodeficiency (H00091)

The variant described above: IL7R mutation
KEGG variant 3575v1, Homo sapiens
Type: Loss of function
Gene: IL7R  interleukin 7 receptor

References
Puel A and Leonard WJ. Mutations in the gene for the IL-7 receptor result in T(-)B(+)NK(+) severe combined immunodeficiency disease. Curr Opin Immunol 12:468-73 (2000) doi:10.1016/s0952-7915(00)00122-9
